Reaction: H2O + 1-(1-Alkenyl)-sn-glycero-3-phosphoethanolamine <-> Ethanolamine phosphate + 1-(1-Alkenyl)-sn-glycerol (SABIO-RK)